MNXR162641: reaction in the MetaNetX namespace

Reaction: L-Seryl-tRNA(Sec) + selenophosphate = L-Selenocysteinyl-tRNA(Sec) + phosphate
Not balanced or not checked.

The same reaction in each source database:
- BiGG SELPTRN: H+ + Phosphate + L-Selenocysteinyl-tRNA(Sec) = Selenophosphate + L-Seryl-tRNA(Sec)
